Reaction: L-tryptophanamide (MNXM4646) + H2O (WATER) = NH4(+) (MNXM729302) + L-tryptophan (MNXM741553)
Mass and charge balanced.

The same reaction in each source database:
- KEGG: L-Tryptophanamide + H2O <=> L-Tryptophan + Ammonia
- MetaCyc: H2O + L-tryptophanamide = ammonium + L-tryptophan
- Rhea: L-tryptophanamide + H2O = L-tryptophan + NH4(+)
- ModelSEED: H2O + L-Tryptophanamide = NH3 + L-Tryptophan
- ModelSEED: H2O + L-Tryptophanamide = L-Tryptophan + NH4+

Names: L-tryptophanamide amidohydrolase; L-Tryptophanamide amidohydrolase; L-tryptophan aminopeptidase; R00682; tryptophan aminopeptidase; tryptophanamidase
EC numbers: 3.5.1.57 (tryptophanamidase)
Source identifiers: KEGG R00682, MetaCyc TRYPTOPHANAMIDASE-RXN, Rhea 11012, ModelSEED rxn00481, ModelSEED rxn47286
MetaNetX MNXR147034
